Target family: MSK subfamily
Class: enzyme

Members:
1. ribosomal protein S6 kinase A5: RPS6KA5 (ribosomal protein S6 kinase A5)
2. ribosomal protein S6 kinase A4: RPS6KA4 (ribosomal protein S6 kinase A4)